Reactions and enzymes of one metabolic pathway
1. (2E,6E)-farnesyl diphosphate = (+)-delta-cadinene + diphosphate
   enzyme: (+)-delta-cadinene synthase (EC 4.2.3.13); (-)-delta-cadinene synthase (EC 4.2.3.97)
   note: natural substrates
   ids: KEGG R02311; MetaCyc 4.6.1.11-RXN,RXN-12832; BRENDA BR48351,BR49934
2. (+)-delta-cadinene = 2,7-dihydroxycadalene
   enzyme: no enzyme assigned
   note: This hypothetical reaction is unbalanced. Multiple steps might be involved |CITS: [15849309]|. ; natural substrates
   ids: MetaCyc RXN-9186
3. 2,7-dihydroxycadalene = lacinilene C
   enzyme: no enzyme assigned
   note: natural substrates
   ids: MetaCyc RXN-9187
Gene names in square brackets are Swiss-Prot proteins with that EC number.

Pathway: lacinilene C biosynthesis (MetaCyc pathway; reactions matched in BKMS-react)